MNXR181064: alcohol dehydrogenase [NAD(P)+]

Reaction: (2-cis,6-cis)-farnesol (MNXM1107775) + NADP(+) (MNXM5) = (2E,6E)-farnesal (MNXM1368735) + H(+) (MNXM1) + NADPH (MNXM738702)
Mass and charge balanced.
Compounds:
- (2-cis,6-cis)-farnesol (MNXM1107775; chebi:42680), C15H26O, charge 0, SMILES CC(C)=CCC/C(C)=C\CC/C(C)=C\CO
- NADP(+) (MNXM5; chebi:58349), C21H25N7O17P3, charge -3, SMILES NC(=O)C1=CC=C[N+]([C@@H]2O[C@H](COP(=O)([O-])OP(=O)([O-])OC[C@H]3O[C@@H](N4C=NC5=C4N=CN=C5N)[C@H](OP(=O)([O-])[O-])[C@@H]3O)[C@@H](O)[C@H]2O)=C1
- (2E,6E)-farnesal (MNXM1368735; chebi:15894), C15H24O, charge 0, SMILES CC(C)=CCC/C(C)=C/CC/C(C)=C/C=O
- H(+) (MNXM1; mnx:PROTON), H, charge 1, SMILES [H+]
- NADPH (MNXM738702; chebi:57783), C21H26N7O17P3, charge -4, SMILES NC(=O)C1=CN([C@@H]2O[C@H](COP(=O)([O-])OP(=O)([O-])OC[C@H]3O[C@@H](N4C=NC5=C4N=CN=C5N)[C@H](OP(=O)([O-])[O-])[C@@H]3O)[C@@H](O)[C@H]2O)C=CC1
EC numbers: 1.1.1.71 (alcohol dehydrogenase [NAD(P)(+)])

The same reaction in each source database:
- ModelSEED rxn35728 (alcohol dehydrogenase [NAD(P)+]; ALCOHOL-DEHYDROGENASE-NADP+-RXN.c.metaexp.2-TRANS6-TRANS-FARNESAL_CPD-9101_NADP_NADPH; alcohol dehydrogenase [NAD(P)]; alcohol:NAD(P)+ oxidoreductase; aldehyde reductase (NADPH/NADH); retinal reductase): NADP + (2Z,6Z)-3,7,11-trimethyldodeca-2,6,10-trien-1-ol = NADPH + H+ + 2-trans,6-trans-Farnesal
